MUL1 (Homo sapiens): relations recorded in Comparative Toxicogenomics Database
Pathway Commons computed the links between genes from records about chemicals. Many just mean that two genes share a chemical or a treatment in the cited papers.

MUL1 has its expression controlled by INS [PMID 28628672].
MUL1 is affected by (+)-catechin [PMID 24763279]; 3-isobutyl-1-methyl-7H-xanthine [PMID 28628672]; Arsenic [PMID 25304211]; Vitamin E [PMID 19244175]; bisphenol F [PMID 28628672]; dexamethasone [PMID 28628672]; doxorubicin [PMID 29803840]; indometacin [PMID 28628672]; paracetamol [PMID 22230336]; silicon dioxide [PMID 34973136].